TAB3: innate immunity interactions
Curated in InnateDB. Organism: Homo sapiens.

- Complex of 4 interactors (physical association). anti tag coimmunoprecipitation, epithelial cell, embryonic kidney cell line, PMID 21903422
- Complex of 4 interactors (physical association). coimmunoprecipitation, kidney cell line, PMID 14633987
- Complex of 5 interactors (physical association). anti tag coimmunoprecipitation, epithelial cell, embryonic kidney cell line, PMID 21903422
- IKBKG physically interacts with TAB3 (physical interaction). anti tag coimmunoprecipitation, kidney cell line, PMID 15327770
- RBCK1 physically interacts with TAB3 (physical interaction). coimmunoprecipitation, kidney cell line, PMID 17449468
- SMAD7 physically interacts with TAB3 (physical interaction). coimmunoprecipitation, kidney cell line, PMID 17384642
- TAB1 physically interacts with TAB3 (physical interaction). coimmunoprecipitation, kidney cell line, PMID 14670075; pull down, PMID 18021073
- TAB3 interacts with TRAF2 (physical association). anti tag coimmunoprecipitation, kidney cell line, PMID 19150425; affinity chromatography technology, PMID 14633987
- TAB3 physically interacts with MAP3K7 (physical interaction). anti tag coimmunoprecipitation, kidney cell line, PMID 14633987; coimmunoprecipitation, epithelial cell, breast adenocarcinoma cell line, PMID 17384642; anti tag coimmunoprecipitation, kidney cell line, PMID 17158449; coimmunoprecipitation, kidney cell line, PMID 14670075; pull down, PMID 18021073
- TAB3 physically interacts with TAB2 (physical interaction). anti tag coimmunoprecipitation, kidney cell line, PMID 14633987
- TAB3 physically interacts with TRAF2 (physical interaction). anti tag coimmunoprecipitation, kidney cell line, PMID 14633987
- TLR3 physically interacts with TAB3 (physical interaction). anti tag coimmunoprecipitation, kidney cell line, PMID 12609980
- TRAF6 physically interacts with TAB3 (physical interaction). affinity chromatography technology, PMID 15327770; anti tag coimmunoprecipitation, kidney cell line, PMID 14633987; coimmunoprecipitation, kidney cell line, PMID 14633987; pull down, PMID 15327770
- WDR34 interacts with TAB3 (physical association). anti tag coimmunoprecipitation, epithelial cell, kidney cell line, PMID 19521662; two hybrid, PMID 19521662; affinity chromatography technology, PMID 19521662